lupinate biosynthesis

Source: MetaCyc pathway diagram

Identifier: PWY-5967

Processes:
1. trans-zeatin + O-acetyl-L-serine => H+ + acetate + lupinate
   catalysed by: lupinic acid synthase
